Protein: Pms2 (PMS1 homolog2, mismatch repair system component)
Species: Mus musculus
Database: PhosphoSitePlus regulatory sites
Protein type: Cell cycle regulation; DNA repair, damage; EC 3.1.-.-; Hydrolase; Tumor suppressor
UniProt: P54279

Modified sites with a known effect (1):
- T337 phosphorylation: ECVDINVtPDKRQIL | function: molecular association, regulation | protein binding: MLH1 (induced) | PMID 36952545
